Pyrene: biotransformation pathway (enviPath, EAWAG-BBD)

Pyrene is a four-ringed polycyclic aromatic hydrocarbon (PAH). Although not a carcinogen, pyrene is a byproduct of the manufactured gas process and other incomplete combustion processes. Pyrene is present at thousands of sites throughout the United States and pyrene has been shown to be involved in the bacterial cometabolism of the potent carcinogen benzo[a]pyrene ([http://www.ncbi.nlm.nih.gov/pubmed/10698765|Boonchan et al., 2000]), whose metabolism is shown elsewhere on this site. The biodegradation of benzo[a]pyrene is known to proceed through substituted pyrene intermediates (e.g., [http://www.ncbi.nlm.nih.gov/pubmed/8572690|Schneider et al., 1996]). Pyrene can be biodegraded by bacteria and fungi through initial dioxygenase (bacteria) and monooxygenase (bacteria and fungi) reactions.